Perforin maturation leading to granzyme-mediated programmed cell death signaling pathway (Mouse)
Organism: Mus musculus
Type: Gene Ontology causal activity model

Steps, upstream to downstream:
1. immune receptor activity, enabled by Fcgr4 [GO_REF:0000024]
   occurs in: plasma membrane (part of mature NK T cell) [GO_REF:0000033]
   part of: natural killer cell degranulation [GO_REF:0000024]
   directly positively regulates (+) step 2 (Prf1 calcium ion binding) [GO_REF:0000024]
2. calcium ion binding, enabled by Prf1 [PMID 21037563, PMID 26306037]
   occurs in: immunological synapse [PMID 8164737]
   part of: T cell mediated cytotoxicity [PMID 21037563, PMID 26306037]
   directly positively regulates (+) step 3 (Prf1 wide pore channel activity) [PMID 21037563, PMID 26306037]
3. wide pore channel activity, enabled by Prf1 [PMID 21037563, PMID 26306037]
   input: Gzmb [PMID 21037563]
   occurs in: membrane [PMID 21037563]
   part of: protein transmembrane transport (part of protein import) [PMID 21037563]
   directly positively regulates (+) step 4 (Gzmb serine-type endopeptidase activity) [PMID 21037563, PMID 26306037]
4. serine-type endopeptidase activity, enabled by Gzmb [PMID 35705808]
   occurs in: cytoplasm [PMID 35705808]
   part of: granzyme-mediated programmed cell death signaling pathway [PMID 35705808]

Gene products: Fcgr4, Gzmb, Prf1